A KEGG ortholog group

Functional classification
  KEGG Orthology (KO) > Brite Hierarchies > Protein families: genetic information processing > Spliceosome
  Spliceosome > Other splicing related proteins > Spliceosome associated proteins (SAPs) > RNA binding proteins (RBPs)

The ortholog described above: zinc finger RNA-binding protein
KEGG ortholog K13203
Symbol: ZFR

Genes in model organisms
  Homo sapiens (human): ZFR2, ZFR
  Mus musculus (house mouse): Zfr2, Zfr
  Drosophila melanogaster (fruit fly): Zn72D
  Caenorhabditis elegans (nematode): zfr-1
  Rattus norvegicus (rat): Zfr2, Zfr
  Danio rerio (zebrafish): zfr, zfr2

References
  Elvira G et al. The zinc-finger protein ZFR is critical for Staufen 2 isoform specific nucleocytoplasmic shuttling in neurons. J Neurochem 96:105-17 (2006) PMID:16277607
